A KEGG reference pathway (all organisms)

## Interactions and regulation
  Key: -> activation, -| inhibition, => induced expression, =| repressed expression, --- binding, -+- dissociation, ..> indirect effect, -/- lost interaction, ... state change.
  EGF -> EGFR
  EGFR -> PLCG1/PLCG2; STAT5A/STAT5B; CRK; SHC1 group (SHC1, SHC2, SHC3, SHC4) (phosphorylation)
  EGFR -> SRC; GRB2
  PLCG1/PLCG2 is linked to CAMK2 via D-myo-Inositol 1,4,5-trisphosphate
  PLCG1/PLCG2 is linked to PRKCA/PRKCB/PRKCG via Diacylglycerol
  SRC -> PTK2 (phosphorylation)
  CRK -> ABL1/ABL2
  SHC1 group -> GRB2
  GRB2 -> SOS
  SOS -> HRAS/KRAS/NRAS
  HRAS/KRAS/NRAS -> BRAF/RAF1/ARAF
  BRAF/RAF1/ARAF -> MAP2K1/MAP2K2 (phosphorylation)
  MAP2K1/MAP2K2 -> ERK (phosphorylation)
  ERK -> MYC; ELK1 (phosphorylation)
  GRB2 -> GAB1
  GAB1 -> PIK3CA_B_D/PIK3R1_2_3
  PIK3CA_B_D/PIK3R1_2_3 is linked to AKT via Phosphatidylinositol-3,4,5-trisphosphate
  AKT -> MTOR (phosphorylation)
  AKT -| BAD; GSK3B; CDKN1B; CDKN1A (phosphorylation)
  MTOR -> RPS6KB (phosphorylation)
  MTOR -| EIF4EBP1 (phosphorylation)
  EGFR -> PLCG1/PLCG2; CBL/CBLB; STAT5A/STAT5B; CRK (phosphorylation)
  EGFR -> SRC; GRB2
  EGFR ..> NCK1/NCK2
  NCK1/NCK2 -> PAK1 group (PAK1, PAK2, PAK3, PAK4, PAK5, PAK6)
  PAK1 group ..> MAP2K4/MAP2K7
  MAP2K4/MAP2K7 -> JNK (phosphorylation)
  JNK -> JUN; ELK1 (phosphorylation)
  TGFA -> EGFR
  AREG -> EGFR
  BTC -> EGFR; ERBB4
  ERBB4 -> SHC1 group (phosphorylation)
  ERBB4 -> GRB2; PIK3CA_B_D/PIK3R1_2_3
  ERBB4 -> STAT5A/STAT5B (phosphorylation)
  HBEGF -> EGFR; ERBB4
  EREG -> EGFR; ERBB4
  ERBB2 -> SHC1 group (phosphorylation)
  ERBB2 -> GRB2
  NRG1 -> ERBB3; ERBB4
  ERBB3 -> PIK3CA_B_D/PIK3R1_2_3
  NRG2 -> ERBB3; ERBB4
  the complex of ERBB3 + ERBB2 -> SHC1 group (phosphorylation)
  the complex of ERBB3 + ERBB2 -> GRB2
  NRG3 -> ERBB4
  NRG4 -> ERBB4
  the complex of ERBB4 + ERBB2 -> SHC1 group (phosphorylation)
  the complex of ERBB4 + ERBB2 -> GRB2; PIK3CA_B_D/PIK3R1_2_3

## Orthologs on the map
  phosphatidylinositol-4,5-bisphosphate 3-kinase catalytic subunit alpha/beta/delta (PIK3CA_B_D, K00922) [EC 2.7.1.153]: human PIK3CA, PIK3CB, PIK3CD, PIK3CG
  phosphatidylinositol phospholipase C, gamma-1 (PLCG1, K01116) [EC 3.1.4.11]: human PLCG1
  Bcl-2-antagonist of cell death (BAD, K02158): human BAD
  phosphoinositide-3-kinase regulatory subunit alpha/beta/delta (PIK3R1_2_3, K02649): human P3R3URF-PIK3R3, PIK3R5, PIK3R1, PIK3R2, PIK3R3
  classical protein kinase C alpha type (PRKCA, K02677) [EC 2.7.11.13]: human PRKCA, PRKCB, PRKCG; budding yeast PKC1
  GTPase HRas (HRAS, K02833): human HRAS
  glycogen synthase kinase 3 beta (GSK3B, K03083) [EC 2.7.11.26]: human GSK3B
  son of sevenless (SOS, K03099): human SOS1, SOS2; budding yeast CDC25
  epidermal growth factor (EGF, K04357): human EGF
  epidermal growth factor receptor (EGFR, ERBB1, K04361) [EC 2.7.10.1]: human EGFR
  growth factor receptor-bound protein 2 (GRB2, K04364): human GRB2
  B-Raf proto-oncogene serine/threonine-protein kinase (BRAF, K04365) [EC 2.7.11.1]: human BRAF
  RAF proto-oncogene serine/threonine-protein kinase (RAF1, K04366) [EC 2.7.11.1]: human RAF1
  mitogen-activated protein kinase kinase 1 (MAP2K1, MEK1, K04368) [EC 2.7.12.2]: human MAP2K1
  mitogen-activated protein kinase kinase 2 (MAP2K2, MEK2, K04369) [EC 2.7.12.2]: human MAP2K2
  mitogen-activated protein kinase 1/3 (ERK, MAPK1_3, K04371) [EC 2.7.11.24]: human MAPK1, MAPK3; budding yeast FUS3, KSS1
  ETS domain-containing protein Elk-1 (ELK1, K04375): human ELK1
  Myc proto-oncogene protein (MYC, K04377): human MYC
  p21-activated kinase 1 (PAK1, K04409) [EC 2.7.11.1]: human PAK1; budding yeast STE20
  p21-activated kinase 2 (PAK2, K04410) [EC 2.7.11.1]: human PAK2
  mitogen-activated protein kinase kinase 4 (MAP2K4, MKK4, K04430) [EC 2.7.12.2]: human MAP2K4
  mitogen-activated protein kinase kinase 7 (MAP2K7, MKK7, K04431) [EC 2.7.12.2]: human MAP2K7
  C-crk adapter molecule crk (CRK, CRKII, K04438): human CRK, CRKL
  mitogen-activated protein kinase 8/9/10 (c-Jun N-terminal kinase) (JNK, K04440) [EC 2.7.11.24]: human MAPK8, MAPK9, MAPK10
  transcription factor AP-1 (JUN, K04448): human JUN
  RAC serine/threonine-protein kinase (AKT, K04456) [EC 2.7.11.1]: human AKT3, AKT1, AKT2
  calcium/calmodulin-dependent protein kinase (CaM kinase) II (CAMK2, K04515) [EC 2.7.11.17]: human CAMK2A, CAMK2B, CAMK2D, CAMK2G
  ribosomal protein S6 kinase beta (RPS6KB, K04688) [EC 2.7.11.1]: human RPS6KB1, RPS6KB2
  E3 ubiquitin-protein ligase CBL (CBL, K04707) [EC 2.3.2.27]: human CBLC, CBL, CBLB
  receptor tyrosine-protein kinase erbB-2 (ERBB2, HER2, K05083) [EC 2.7.10.1]: human ERBB2
  receptor tyrosine-protein kinase erbB-3 (ERBB3, HER3, K05084) [EC 2.7.10.1]: human ERBB3
  receptor tyrosine-protein kinase erbB-4 (ERBB4, HER4, K05085) [EC 2.7.10.1]: human ERBB4
  neuregulin 1 (NRG1, K05455): human NRG1
  neuregulin 2 (NRG2, K05456): human NRG2
  neuregulin 3 (NRG3, K05457): human NRG3
  neuregulin 4 (NRG4, K05458): human NRG4
  tyrosine-protein kinase Src (SRC, K05704) [EC 2.7.10.2]: human SRC
  focal adhesion kinase 1 (PTK2, FAK, K05725) [EC 2.7.10.2]: human PTK2
  p21-activated kinase 3 (PAK3, MRX30, K05733) [EC 2.7.11.1]: human PAK3
  p21-activated kinase 4 (PAK4, K05734) [EC 2.7.11.1]: human PAK4
  p21-activated kinase 6 (PAK6, K05735) [EC 2.7.11.1]: human BUB1B-PAK6, PAK6
  p21-activated kinase 5 (PAK5, PAK7, K05736) [EC 2.7.11.1]: human PAK5
  phosphatidylinositol phospholipase C, gamma-2 (PLCG2, K05859) [EC 3.1.4.11]: human PLCG2
  SHC-transforming protein 1 (SHC1, K06279): human SHC2, SHC4, SHC3, SHC1
  abelson tyrosine-protein kinase 1 (ABL1, K06619) [EC 2.7.10.2]: human ABL1
  cyclin-dependent kinase inhibitor 1B (CDKN1B, P27, K06624): human CDKN1B
  cyclin-dependent kinase inhibitor 1A (CDKN1A, P21, K06625): human CDKN1A
  serine/threonine-protein kinase mTOR (MTOR, FRAP, K07203) [EC 2.7.11.1]: human MTOR; budding yeast TOR1, TOR2
  eukaryotic translation initiation factor 4E binding protein 1 (EIF4EBP1, K07205): human EIF4EBP1
  NCK adaptor protein 1 (NCK1, K07365): human NCK1, NCK2
  GTPase KRas (KRAS, KRAS2, K07827): human KRAS; budding yeast RAS2, RAS1
  GTPase NRas (NRAS, K07828): human NRAS
  heparin-binding EGF-like growth factor (HBEGF, K08523): human HBEGF
  transforming growth factor, alpha (TGFA, K08774): human TGFA
  A-Raf proto-oncogene serine/threonine-protein kinase (ARAF, ARAF1, K08845) [EC 2.7.11.1]: human ARAF
  abelson tyrosine-protein kinase 2 (ABL2, K08887) [EC 2.7.10.2]: human ABL2
  GRB2-associated-binding protein 1 (GAB1, K09593): human GAB1
  amphiregulin (AREG, K09782): human AREG, AREGB
  betacellulin (BTC, K09783): human BTC
  epiregulin (EREG, K09784): human EREG
  signal transducer and activator of transcription 5A (STAT5A, K11223): human STAT5A
  signal transducer and activator of transcription 5B (STAT5B, K11224): human STAT5B
  SHC-transforming protein 2 (SHC2, K17447): human SHC2
  SHC-transforming protein 3 (SHC3, K17448): human SHC3
  SHC-transforming protein 4 (SHC4, K17449): human SHC4
  classical protein kinase C beta type (PRKCB, K19662) [EC 2.7.11.13]: human PRKCB
  classical protein kinase C gamma type (PRKCG, K19663) [EC 2.7.11.13]: human PRKCG
  NCK adaptor protein 2 (NCK2, GRB4, K19862): human NCK2
  E3 ubiquitin-protein ligase CBL-B (CBLB, K22517) [EC 2.3.2.27]: human CBLB

## Compounds
  Calcium cation (C00076)
  Diacylglycerol (C00165)
  D-myo-Inositol 1,4,5-trisphosphate (C01245)
  Phosphatidylinositol-3,4,5-trisphosphate (C05981)

This pathway is ErbB signaling pathway.
KEGG reference pathway map04012
Class: Environmental Information Processing > Signal transduction

The ErbB family of receptor tyrosine kinases (RTKs) couples binding of extracellular growth factor ligands to intracellular signaling pathways regulating diverse biologic responses, including proliferation, differentiation, cell motility, and survival. Ligand binding to the four closely related members of this RTK family -epidermal growth factor receptor (EGFR, also known as ErbB-1 or HER1), ErbB-2 (HER2), ErbB-3 (HER3), and ErbB-4 (HER4)-induces the formation of receptor homo- and heterodimers and the activation of the intrinsic kinase domain, resulting in phosphorylation on specific tyrosine residues (pY) within the cytoplasmic tail. Signaling effectors containing binding pockets for pY-containing peptides are recruited to activated receptors and induce the various signaling pathways. The Shc- and/or Grb2-activated mitogen-activated protein kinase (MAPK) pathway is a common target downstream of all ErbB receptors. Similarly, the phosphatidylinositol-3-kinase (PI-3K) pathway is directly or indirectly activated by most ErbBs. Several cytoplasmic docking proteins appear to be recruited by specific ErbB receptors and less exploited by others. These include the adaptors Crk, Nck, the phospholipase C gamma (PLCgamma), the intracellular tyrosine kinase Src, or the Cbl E3 ubiquitin protein ligase.

## Network elements (human)
  EGF-ERBB2-RAS-ERK signaling pathway (N00021)
  TGFA-EGFR-PI3K signaling pathway (N00231)
  NRG-ERBB4-PI3K signaling pathway (N01163)
  NRG-ERBB2/ERBB3 pathway (RAS-ERK signaling) (N01874)
  NRG-ERBB2/ERBB3 pathway (P13K signaling) (N01875)
  ERBB4 mutation to GF-RTK-PI3K signaling pathway (N01877)

## Related pathways
  MAPK signaling pathway (map04010)
  Calcium signaling pathway (map04020)
  Cell cycle (map04110)
  mTOR signaling pathway (map04150)
  PI3K-Akt signaling pathway (map04151)
  Pancreatic cancer (map05212)
  Endometrial cancer (map05213)
  Glioma (map05214)
  Non-small cell lung cancer (map05223)

## References
  Marmor MD et al. Signal transduction and oncogenesis by ErbB/HER receptors. Int J Radiat Oncol Biol Phys 58:903-13 (2004) doi:10.1016/j.ijrobp.2003.06.002
  Yarden Y and Sliwkowski MX. Untangling the ErbB signalling network. Nat Rev Mol Cell Biol 2:127-37 (2001) doi:10.1038/35052073
  Citri A and Yarden Y. EGF-ERBB signalling: towards the systems level. Nat Rev Mol Cell Biol 7:505-16 (2006) doi:10.1038/nrm1962
  Scaltriti M and Baselga J. The epidermal growth factor receptor pathway: a model for targeted therapy. Clin Cancer Res 12:5268-72 (2006) doi:10.1158/1078-0432.CCR-05-1554
  Normanno N et al. Epidermal growth factor receptor (EGFR) signaling in cancer. Gene 366:2-16 (2006) doi:10.1016/j.gene.2005.10.018
  Holbro T and Hynes NE. ErbB receptors: directing key signaling networks throughout life. Annu Rev Pharmacol Toxicol 44:195-217 (2004) doi:10.1146/annurev.pharmtox.44.101802.121440
  Liang J and Slingerland JM. Multiple roles of the PI3K/PKB (Akt) pathway in cell cycle progression. Cell Cycle 2:339-45 (2003) doi:10.4161/cc.2.4.433
  Hynes NE and Lane HA. ERBB receptors and cancer: the complexity of targeted inhibitors. Nat Rev Cancer 5:341-54 (2005) doi:10.1038/nrc1609
  Oda K et al. A comprehensive pathway map of epidermal growth factor receptor signaling. Mol Syst Biol 1:2005.0010 (2005) doi:10.1038/msb4100014
  Schulze WX et al. Phosphotyrosine interactome of the ErbB-receptor kinase family. Mol Syst Biol 1:2005.0008 (2005) doi:10.1038/msb4100012
  Olayioye MA et al. The ErbB signaling network: receptor heterodimerization in development and cancer. EMBO J 19:3159-67 (2000) doi:10.1093/emboj/19.13.3159
  McCarty JH. The Nck SH2/SH3 adaptor protein: a regulator of multiple intracellular signal transduction events. PMID:9872057
  Clark DE et al. ERBB4/HER4 potentiates STAT5A transcriptional activity by regulating novel STAT5A serine phosphorylation events. J Biol Chem 280:24175-80 (2005) doi:10.1074/jbc.M414044200
  Muthuswamy SK et al. Controlled dimerization of ErbB receptors provides evidence for differential signaling by homo- and heterodimers. Mol Cell Biol 19:6845-57 (1999) doi:10.1128/MCB.19.10.6845
  Hashimoto Y et al. Phosphorylation of CrkII adaptor protein at tyrosine 221 by epidermal growth factor receptor. J Biol Chem 273:17186-91 (1998) PMID:9642287
  PubMed ids linked to this entry: 10490623, 10880430, 11252954, 12851486, 14744244, 14967450, 15863494, 15864276, 16377102, 16729043, 16729045, 16829981, 17000658, 9642287, 9872057
